ITP (cpd00068) in ModelSEED biochemistry

formula C10H11N4O14P3, charge -4, mass 505.0; SMILES O=c1[nH]cnc2c1ncn2[C@@H]1O[C@H](COP(=O)([O-])OP(=O)([O-])OP(=O)([O-])[O-])[C@@H](O)[C@H]1O; InChIKey HAEJPQIATWHALX-KQYNXXCUSA-J

Synonyms: 5'-(tetrahydrogen triphosphate) inosine; ITP tetraanion; Inosine 5'-triphosphate; Inosine triphosphate; Inosine tripolyphosphate; inosine 5'-triphosphate; inosine 5'-triphosphate tetraanion; inosine triphosphate

KEGG C00081; MetaCyc ITP; ChEBI 61402; BiGG itp

Formed in:
- H2O + ATP + H+ => NH3 + ITP (rxn00064, EC 3.5.4.18)
- ATP + IDP <=> ADP + ITP (rxn00515, EC 2.7.4.6)
- H2O + Inosine 5'-tetraphosphate => Phosphate + H+ + ITP (rxn00516, EC 3.6.1.14)
- H+ [outside] + ITP [outside] <=> H+ [inside] + ITP [inside] (rxn38755)
Consumed in:
- H2O + ITP => Phosphate + H+ + IDP (rxn00513, EC 3.6.1.-, 3.6.1.15)
- H2O + ITP => PPi + H+ + IMP (rxn00514, EC 3.6.1.-, 3.6.1.19)
- Pyruvate + ITP <=> Phosphoenolpyruvate + H+ + IDP (rxn00517, EC 2.7.1.40)
- D-Glucose + ITP <=> H+ + D-glucose-6-phosphate + IDP (rxn00518, EC 2.7.1.1)
- Oxaloacetate + ITP <=> CO2 + Phosphoenolpyruvate + IDP (rxn00519, EC 4.1.1.32)
- CoA + Succinate + ITP <=> Phosphate + Succinyl-CoA + IDP (rxn00520, EC 6.2.1.4)
- ITP + D-fructose-6-phosphate <=> H+ + IDP + D-fructose-1,6-bisphosphate (rxn00557, EC 2.7.1.11)
- ITP + D-Fructose <=> H+ + D-fructose-6-phosphate + IDP (rxn00635, EC 2.7.1.1)
- ITP + Cytidine <=> CMP + H+ + IDP (rxn00707, EC 2.7.1.48)
- ITP + Uridine <=> H+ + IDP + UMP (rxn00715, EC 2.7.1.48)
- ITP + D-Mannose <=> H+ + IDP + D-mannose-6-phosphate (rxn00976, EC 2.7.1.1)
- ITP + Sedoheptulose7-phosphate <=> H+ + IDP + Sedoheptulose 1,7-bisphosphate (rxn01348, EC 2.7.1.11)
- ITP + GLUM <=> H+ + IDP + D-Glucosamine phosphate (rxn01442, EC 2.7.1.1)
- CoA + ITP + Itaconate <=> Phosphate + IDP + Itaconyl-CoA (rxn01733, EC 6.2.1.4)
- ITP + D-Hexose <=> H+ + IDP + D-Hexose 6-phosphate (rxn02043, EC 2.7.1.1)
- ITP + Sorbitol <=> H+ + IDP + D-glucitol 6-phosphate (rxn02059, EC 2.7.1.1)
- ITP + D-Tagatose 6-phosphate <=> H+ + IDP + D-Tagatose 1,6-biphosphate (rxn02317, EC 2.7.1.11)
- AMP + ITP <=> ADP + IDP (rxn08067)
- ITP + alpha-D-Glucose <=> H+ + IDP + alpha-D-Glucose 6-phosphate (rxn15058, EC 2.7.1.1)
- ITP + beta-D-Glucose <=> H+ + IDP + beta-D-Glucose 6-phosphate (rxn15059, EC 2.7.1.1)
- ITP + beta-D-Fructose 6-phosphate <=> H+ + IDP + beta-D-Fructose 1,6-bisphosphate (rxn15066, EC 2.7.1.11)
- ITP + D-Fructose <=> H+ + IDP + beta-D-Fructose 6-phosphate (rxn15084, EC 2.7.1.1)
- ITP + alpha-D-Mannose <=> H+ + IDP + D-mannose-6-phosphate (rxn15175, EC 2.7.1.1)
- ITP + beta-D-Mannose <=> H+ + IDP + D-mannose-6-phosphate (rxn15176, EC 2.7.1.1)
- ITP + beta-D-Glucosamine <=> H+ + IDP + D-Glucosamine phosphate (rxn15287, EC 2.7.1.1)
- ITP + D-fructose-6-phosphate => ADP + IDP + D-fructose-1,6-bisphosphate (rxn31653, EC 2.7.1.11)
- ITP + D-Fructose => ADP + D-fructose-6-phosphate + IDP (rxn31654, EC 2.7.1.1)
- ITP + Deoxycytidine <=> H+ + IDP + dCMP (rxn36687, EC 2.7.1.74)
- ITP + phytolmonophosphate <=> IDP + Phytyl diphosphate (rxn37300, EC 2.7.4.-)